Caption: (A) mRNAs and miRNA-targets network of pathways. List of differentially expressed genes and miRNA targets were used to perform a global GeneTrail2 enrichment analysis and identify enriched pathways. A pathway-connections network was built in Cytoscape. Node colored labels represent the categories (mRNA, miRNA targets or combination) from which the pathways were enriched. Red circles are miRNA pathways, yellow are miRNA and mRNA pathways, green are mRNA pathways. (B) PPAR signaling pathway in 2 levels, one for mRNA and one for miRNA targets.
Paper: Systematic Bioinformatic Analyses of Nutrigenomic Modifications by Polyphenols Associated with Cardiometabolic Health in Humans—Evidence from Targeted Nutrigenomic Studies. Tatjana Ruskovska, et al. Nutrients. 2021 Jul;13(7):2326. PMC8308901, F9
Pathway figure: Systematic Bioinformatic Analyses of Nutrigenomic Modifications by Polyphenols Associated with Cardiometabolic Health in Humans—Evidence from Targeted Nutrigenomic Studies
